MNXR184664: reaction in the MetaNetX namespace

Reaction: di-trans,octa-cis-undecaprenyl diphosphate (MNXM1364683) = a lipid II (MNXM163519)
Not balanced or not checked.
Compounds:
- di-trans,octa-cis-undecaprenyl diphosphate (MNXM1364683; chebi:58405), C55H89O7P2, charge -3, SMILES CC(C)=CCC/C(C)=C/CC/C(C)=C/CC/C(C)=C\CC/C(C)=C\CC/C(C)=C\CC/C(C)=C\CC/C(C)=C\CC/C(C)=C\CC/C(C)=C\CC/C(C)=C\COP(=O)([O-])OP(=O)([O-])[O-]
- a lipid II (MNXM163519; metacycM:NAcMur-Peptide-NAcGlc-Undecaprenols), C94H152N8O26P2*, charge -3, SMILES [*]C([NH3+])CCC[C@H](NC(=O)CC[C@@H](NC(=O)[C@H](C)NC(=O)[C@@H](C)O[C@@H]1[C@@H](NC(C)=O)[C@@H](OP(=O)([O-])OP(=O)([O-])OC/C=C(/C)CC/C=C(/C)CC/C=C(/C)CC/C=C(/C)CC/C=C(/C)CC/C=C(/C)CC/C=C(/C)CC/C=C(/C)CC/C=C(\C)CC/C=C(\C)CCC=C(C)C)O[C@H](CO)[C@H]1O[C@@H]1O[C@H](CO)[C@@H](O)[C@H](O)[C@H]1NC(C)=O)C(=O)[O-])C(=O)N[C@H](C)C(=O)N[C@H](C)C(=O)[O-]

The same reaction in each source database:
- ModelSEED rxn42543: NAcMur-Peptide-NAcGlc-Undecaprenols = Bactoprenyl diphosphate
